Curated chemical-gene interactions, Comparative Toxicogenomics Database (part 2 of 4)
Organism: Rattus norvegicus

- [the compound co-treated with puerarin] results in increased phosphorylation of GSK3B protein (PMID 32763437)
- the compound results in increased phosphorylation of and results in decreased activity of GSK3B protein (PMID 26048653)
- the compound results in increased phosphorylation of and results in increased activity of GSK3B protein (PMID 30165626)
- 2-(4-morpholinyl)-8-phenyl-4H-1-benzopyran-4-one inhibits the reaction [the compound results in increased phosphorylation of GSK3B protein] (PMID 20064577)
- 2-(4-morpholinyl)-8-phenyl-4H-1-benzopyran-4-one inhibits the reaction [Ecdysterone inhibits the reaction [the compound results in increased phosphorylation of and results in decreased activity of GSK3B protein]] (PMID 26048653)
- Ecdysterone inhibits the reaction [the compound results in increased phosphorylation of and results in decreased activity of GSK3B protein] (PMID 26048653)
- Imatinib Mesylate inhibits the reaction [the compound results in increased phosphorylation of and results in increased activity of GSK3B protein] (PMID 30165626)
- oridonin inhibits the reaction [the compound results in decreased activity of GSR protein] (PMID 31430510)
- the compound inhibits the reaction [Oxygen deficiency results in increased expression of and results in increased activity of HIF1A protein] (PMID 10961998)
- 2-(2-amino-3-methoxyphenyl)-4H-1-benzopyran-4-one affects the reaction [[gastrodin co-treated with rhyncophylline] affects the reaction [the compound affects the expression of HMOX1 protein]] (PMID 33645131)
- 2-(4-morpholinyl)-8-phenyl-4H-1-benzopyran-4-one affects the reaction [[gastrodin co-treated with rhyncophylline] affects the reaction [the compound affects the expression of HMOX1 protein]] (PMID 33645131)
- 2-(4-morpholinyl)-8-phenyl-4H-1-benzopyran-4-one inhibits the reaction [Ecdysterone promotes the reaction [the compound results in increased expression of HMOX1 protein]] (PMID 26048653)
- astaxanthine promotes the reaction [the compound results in increased expression of HMOX1 mRNA] (PMID 23272707)
- astaxanthine promotes the reaction [the compound results in increased expression of HMOX1 protein] (PMID 23272707)
- cobaltiprotoporphyrin promotes the reaction [the compound results in increased expression of HMOX1 protein] (PMID 27097841)
- Ecdysterone promotes the reaction [the compound results in increased expression of HMOX1 mRNA] (PMID 26048653)
- Ecdysterone promotes the reaction [the compound results in increased expression of HMOX1 protein] (PMID 26048653)
- [gastrodin co-treated with rhyncophylline] affects the reaction [the compound affects the expression of HMOX1 protein] (PMID 33645131)
- Hemin promotes the reaction [the compound results in increased expression of HMOX1 mRNA] (PMID 23272707)
- Hemin promotes the reaction [the compound results in increased expression of HMOX1 protein] (PMID 23272707)
- Lithium Chloride affects the reaction [[gastrodin co-treated with rhyncophylline] affects the reaction [the compound affects the expression of HMOX1 protein]] (PMID 33645131)
- tin protoporphyrin IX inhibits the reaction [astaxanthine promotes the reaction [the compound results in increased expression of HMOX1 mRNA]] (PMID 23272707)
- tin protoporphyrin IX inhibits the reaction [astaxanthine promotes the reaction [the compound results in increased expression of HMOX1 protein]] (PMID 23272707)
- tin protoporphyrin IX inhibits the reaction [Hemin promotes the reaction [the compound results in increased expression of HMOX1 mRNA]] (PMID 23272707)
- [the compound co-treated with ML 9] results in increased expression of HOMER1 mRNA (PMID 24358303)
- [the compound co-treated with ML 9] results in increased expression of HOMER1 protein (PMID 24358303)
- [the compound co-treated with MRS 1845] results in increased expression of HOMER1 mRNA (PMID 24358303)
- [the compound co-treated with MRS 1845] results in increased expression of HOMER1 protein (PMID 24358303)
- [the compound co-treated with STIM1 mutant form] results in increased expression of HOMER1 mRNA (PMID 24358303)
- [the compound co-treated with STIM1 mutant form] results in increased expression of HOMER1 protein (PMID 24358303)
- Nicotine inhibits the reaction [the compound results in increased expression of HSPA5 protein] (PMID 28082123)
- TXN protein affects the reaction [the compound results in increased expression of HSPA5 protein] (PMID 24140863)
- 4-(6-bromo-1,3-benzodioxol-5-yl)-3a,4,5,9b-3H-cyclopenta(c)quinoline inhibits the reaction [IGF1 inhibits the reaction [the compound results in increased expression of NOS2 mRNA]] (PMID 33035625)
- 4-(6-bromo-1,3-benzodioxol-5-yl)-3a,4,5,9b-3H-cyclopenta(c)quinoline inhibits the reaction [IGF1 inhibits the reaction [the compound results in increased expression of NOS2 protein]] (PMID 33035625)
- 4-(6-bromo-1,3-benzodioxol-5-yl)-3a,4,5,9b-3H-cyclopenta(c)quinoline inhibits the reaction [IGF1 inhibits the reaction [the compound results in increased expression of PTGS2 mRNA]] (PMID 33035625)
- 4-(6-bromo-1,3-benzodioxol-5-yl)-3a,4,5,9b-3H-cyclopenta(c)quinoline inhibits the reaction [IGF1 inhibits the reaction [the compound results in increased expression of PTGS2 protein]] (PMID 33035625)
- 4-(6-bromo-1,3-benzodioxol-5-yl)-3a,4,5,9b-3H-cyclopenta(c)quinoline inhibits the reaction [IGF1 protein inhibits the reaction [the compound results in increased phosphorylation of MAPK8 protein]] (PMID 33035625)
- 4-(6-bromo-1,3-benzodioxol-5-yl)-3a,4,5,9b-3H-cyclopenta(c)quinoline inhibits the reaction [IGF1 protein inhibits the reaction [the compound results in increased phosphorylation of NFKBIA protein]] (PMID 33035625)
- H 1356 inhibits the reaction [IGF1 inhibits the reaction [the compound results in increased expression of NOS2 mRNA]] (PMID 33035625)
- H 1356 inhibits the reaction [IGF1 inhibits the reaction [the compound results in increased expression of PTGS2 mRNA]] (PMID 33035625)
- H 1356 inhibits the reaction [IGF1 inhibits the reaction [the compound results in increased expression of PTGS2 protein]] (PMID 33035625)
- H 1356 inhibits the reaction [IGF1 protein inhibits the reaction [the compound results in increased phosphorylation of MAPK11 protein]] (PMID 33035625)
- H 1356 inhibits the reaction [IGF1 protein inhibits the reaction [the compound results in increased phosphorylation of MAPK12 protein]] (PMID 33035625)
- H 1356 inhibits the reaction [IGF1 protein inhibits the reaction [the compound results in increased phosphorylation of MAPK13 protein]] (PMID 33035625)
- H 1356 inhibits the reaction [IGF1 protein inhibits the reaction [the compound results in increased phosphorylation of MAPK14 protein]] (PMID 33035625)
- H 1356 inhibits the reaction [IGF1 protein inhibits the reaction [the compound results in increased phosphorylation of MAPK8 protein]] (PMID 33035625)
- H 1356 inhibits the reaction [IGF1 protein inhibits the reaction [the compound results in increased phosphorylation of NFKBIA protein]] (PMID 33035625)
- IGF1 inhibits the reaction [the compound results in increased expression of NOS2 mRNA] (PMID 33035625)
- IGF1 inhibits the reaction [the compound results in increased expression of NOS2 protein] (PMID 33035625)
- IGF1 inhibits the reaction [the compound results in increased expression of PTGS2 mRNA] (PMID 33035625)
- IGF1 inhibits the reaction [the compound results in increased expression of PTGS2 protein] (PMID 33035625)
- IGF1 protein inhibits the reaction [the compound results in increased phosphorylation of MAPK11 protein] (PMID 33035625)
- IGF1 protein inhibits the reaction [the compound results in increased phosphorylation of MAPK12 protein] (PMID 33035625)
- IGF1 protein inhibits the reaction [the compound results in increased phosphorylation of MAPK13 protein] (PMID 33035625)
- IGF1 protein inhibits the reaction [the compound results in increased phosphorylation of MAPK14 protein] (PMID 33035625)
- IGF1 protein inhibits the reaction [the compound results in increased phosphorylation of MAPK8 protein] (PMID 33035625)
- IGF1 protein inhibits the reaction [the compound results in increased phosphorylation of NFKBIA protein] (PMID 33035625)
- IL17A protein promotes the reaction [the compound results in decreased expression of IGF1 protein] (PMID 31351185)
- IL17A protein promotes the reaction [the compound results in increased expression of IL1B protein] (PMID 31351185)
- IL17A protein promotes the reaction [the compound results in increased expression of ITGAM protein] (PMID 31351185)
- IL17A protein promotes the reaction [the compound results in increased expression of TNF protein] (PMID 31351185)
- KANK2 protein inhibits the reaction [the compound results in increased expression of IL1B protein] (PMID 31376345)
- oridonin inhibits the reaction [the compound results in increased expression of IL1B protein] (PMID 31430510)
- oridonin inhibits the reaction [the compound results in increased expression of IL6 protein] (PMID 31430510)
- sesamin inhibits the reaction [the compound results in increased expression of IL6 mRNA] (PMID 19794909)
- KANK2 protein inhibits the reaction [the compound results in increased expression of RELA protein modified form] (PMID 31376345)
- KANK2 protein inhibits the reaction [the compound results in increased expression of TNF protein] (PMID 31376345)
- Imatinib Mesylate inhibits the reaction [the compound results in decreased expression of LAMP1 protein] (PMID 30165626)
- Imatinib Mesylate inhibits the reaction [the compound results in decreased expression of MAP1LC3A protein] (PMID 30165626)
- the compound promotes the reaction [MAP3K5 protein binds to MAP2K7 protein] (PMID 28939911)
- the compound promotes the reaction [MAP3K5 protein binds to TRAF2 protein] (PMID 28939911)
- 2-(2-amino-3-methoxyphenyl)-4H-1-benzopyran-4-one inhibits the reaction [[Selegiline co-treated with the compound] results in increased phosphorylation of MAPK1 protein] (PMID 22019741)
- [Selegiline co-treated with the compound] results in increased phosphorylation of MAPK1 protein (PMID 22019741)
- sodium bisulfide inhibits the reaction [the compound results in decreased phosphorylation of MAPK1 protein] (PMID 21800153)
- 2-(2-amino-3-methoxyphenyl)-4H-1-benzopyran-4-one inhibits the reaction [[Selegiline co-treated with the compound] results in increased phosphorylation of MAPK3 protein] (PMID 22019741)
- [Selegiline co-treated with the compound] results in increased phosphorylation of MAPK3 protein (PMID 22019741)
- sodium bisulfide inhibits the reaction [the compound results in decreased phosphorylation of MAPK3 protein] (PMID 21800153)
- MIR141 mRNA affects the reaction [the compound results in decreased expression of NOS1 protein] (PMID 33204711)
- MIR141 mRNA affects the reaction [the compound results in decreased expression of SNCA protein] (PMID 33204711)
- MIR141 mRNA inhibits the reaction [the compound results in decreased expression of NOS1 protein] (PMID 33204711)
- MIR141 mRNA inhibits the reaction [the compound results in decreased expression of SNCA protein] (PMID 33204711)
- Resveratrol affects the reaction [MIR141 mRNA affects the reaction [the compound results in decreased expression of NOS1 protein]] (PMID 33204711)
- Resveratrol affects the reaction [MIR141 mRNA affects the reaction [the compound results in decreased expression of SNCA protein]] (PMID 33204711)
- Resveratrol inhibits the reaction [MIR141 mRNA inhibits the reaction [the compound results in decreased expression of NOS1 protein]] (PMID 33204711)
- Resveratrol inhibits the reaction [MIR141 mRNA inhibits the reaction [the compound results in decreased expression of SNCA protein]] (PMID 33204711)
- sirtinol affects the reaction [MIR141 mRNA affects the reaction [the compound results in decreased expression of NOS1 protein]] (PMID 33204711)
- sirtinol affects the reaction [MIR141 mRNA affects the reaction [the compound results in decreased expression of SNCA protein]] (PMID 33204711)
- MIR181C mRNA results in decreased susceptibility to the compound (PMID 28770951)
- RTN4 protein promotes the reaction [the compound results in increased expression of MTOR protein] (PMID 26648565)
- Sirolimus inhibits the reaction [the compound results in increased expression of MTOR protein] (PMID 26648565)
- Edaravone inhibits the reaction [the compound results in increased expression of NCF1 mRNA] (PMID 18643790)
- [the compound co-treated with puerarin] results in increased activity of and affects the localization of NFE2L2 protein (PMID 32763437)
- 2-(4-morpholinyl)-8-phenyl-4H-1-benzopyran-4-one inhibits the reaction [Ecdysterone promotes the reaction [the compound affects the localization of NFE2L2 protein]] (PMID 26048653)
- astaxanthine promotes the reaction [the compound results in increased expression of NFE2L2 protein] (PMID 23272707)
- Ecdysterone promotes the reaction [the compound affects the localization of NFE2L2 protein] (PMID 26048653)
- Hemin promotes the reaction [the compound results in increased expression of NFE2L2 protein] (PMID 23272707)
- Lithium Chloride inhibits the reaction [[the compound co-treated with puerarin] results in increased activity of NFE2L2 protein] (PMID 32763437)
- [Luteolin results in increased activity of NFE2L2 protein] which results in decreased susceptibility to the compound (PMID 17982879)
- NFE2L2 mutant form inhibits the reaction [Selegiline inhibits the reaction [the compound results in decreased activity of NQO1 protein]] (PMID 22019741)
- Selegiline inhibits the reaction [the compound results in decreased localization of NFE2L2 protein] (PMID 22019741)
- tin protoporphyrin IX inhibits the reaction [astaxanthine promotes the reaction [the compound results in increased expression of NFE2L2 protein]] (PMID 23272707)
- 2-(2,3-dicarboxycyclopropyl)glycine inhibits the reaction [the compound results in increased expression of NOS2 protein] (PMID 15686497)
- 2-amino-4-phosphonobutyric acid inhibits the reaction [the compound results in increased expression of NOS2 protein] (PMID 15686497)
- Quercetin inhibits the reaction [the compound results in increased expression of NOS2 protein] (PMID 22919443)
- sesamin inhibits the reaction [the compound results in increased expression of NOS2 protein] (PMID 19794909, 22919443)
- 2-(2-amino-3-methoxyphenyl)-4H-1-benzopyran-4-one affects the reaction [[gastrodin co-treated with rhyncophylline] affects the reaction [the compound affects the expression of NQO1 protein]] (PMID 33645131)
- 2-(4-morpholinyl)-8-phenyl-4H-1-benzopyran-4-one affects the reaction [[gastrodin co-treated with rhyncophylline] affects the reaction [the compound affects the expression of NQO1 protein]] (PMID 33645131)
- [gastrodin co-treated with rhyncophylline] affects the reaction [the compound affects the expression of NQO1 protein] (PMID 33645131)
- Lithium Chloride affects the reaction [[gastrodin co-treated with rhyncophylline] affects the reaction [the compound affects the expression of NQO1 protein]] (PMID 33645131)
- Selegiline inhibits the reaction [the compound results in decreased activity of NQO1 protein] (PMID 22019741)
- Plant Preparations inhibits the reaction [the compound results in increased cleavage of PARP1 protein] (PMID 24875324)
- Polysaccharides inhibits the reaction [the compound results in increased cleavage of PARP1 protein] (PMID 24875324)
- [the compound co-treated with epigallocatechin gallate] results in increased expression of PPARGC1A mRNA (PMID 22742579)
- [the compound co-treated with epigallocatechin gallate] results in increased expression of PPARGC1A protein (PMID 22742579)
- the compound results in increased expression of and results in increased metabolism of PRDX4 protein (PMID 20600802)
- benzoylcarbonyl-aspartyl-glutamyl-valyl-aspartyl-fluoromethyl ketone inhibits the reaction [the compound results in increased cleavage of PRKCD protein] (PMID 15033169)
- benzyloxycarbonyl-leucyl-glutamyl-histidyl-aspartic acid fluoromethyl ketone inhibits the reaction [the compound results in increased cleavage of PRKCD protein] (PMID 15033169)
- PRKCD mRNA affects the susceptibility to the compound (PMID 15033169)
- PTGES3 results in increased susceptibility to the compound (PMID 29471019)
- oridonin inhibits the reaction [the compound results in increased expression of PTGS2 protein] (PMID 31430510)
- RTN4 protein promotes the reaction [the compound results in increased expression of RTN4R protein] (PMID 26648565)
- RTN4 protein promotes the reaction [the compound results in increased expression of STAT3 protein] (PMID 26648565)
- Sirolimus inhibits the reaction [the compound results in increased expression of RTN4 protein] (PMID 26648565)
- Sirolimus inhibits the reaction [the compound results in increased expression of RTN4R protein] (PMID 26648565)
- [the compound co-treated with epigallocatechin gallate] results in increased expression of SIRT1 protein (PMID 22742579)
- [Resveratrol co-treated with the compound] results in increased expression of SIRT1 mRNA (PMID 17583434)
- SLC18A2 protein results in decreased susceptibility to the compound (PMID 18287335)
- the compound affects the reaction [SLC22A1 protein results in increased uptake of Tetraethylammonium] (PMID 12440152)
- Quinine inhibits the reaction [SLC22A1 protein results in increased uptake of the compound] (PMID 16142924)
- SLC22A1 protein results in increased uptake of the compound (PMID 16142924)
- tetrabutylammonium inhibits the reaction [SLC22A1 protein results in increased uptake of the compound] (PMID 16142924)
- Tetraethylammonium inhibits the reaction [SLC22A1 protein results in increased uptake of the compound] (PMID 16142924)
- tetrapentylammonium inhibits the reaction [SLC22A1 protein results in increased uptake of the compound] (PMID 16142924)
- the compound affects the reaction [SLC22A2 protein results in increased uptake of Tetraethylammonium] (PMID 12440152)
- [the compound results in decreased activity of [SLC22A3 protein co-treated with SLC47A1 protein]] which results in decreased transport of Metformin (PMID 23562376)
- 4-(1H-imidazol-4-ylmethyl)piperidine inhibits the reaction [SLC22A3 protein results in increased uptake of the compound] (PMID 12411423)
- 5-dimethylamiloride inhibits the reaction [SLC22A3 protein results in increased uptake of the compound] (PMID 9830022)
- Amphetamine inhibits the reaction [SLC22A3 protein results in increased uptake of the compound] (PMID 9830022)
- BU 224 inhibits the reaction [SLC22A3 protein results in increased uptake of the compound] (PMID 12411423)
- clobenpropit inhibits the reaction [SLC22A3 protein results in increased uptake of the compound] (PMID 12411423)
- Clonidine inhibits the reaction [SLC22A3 protein results in increased uptake of the compound] (PMID 9830022)
- Corticosterone inhibits the reaction [SLC22A3 protein results in increased transport of the compound] (PMID 16928864)
- Desipramine inhibits the reaction [SLC22A3 protein results in increased uptake of the compound] (PMID 9830022)
- disprocynium 24 inhibits the reaction [SLC22A3 protein results in increased uptake of the compound] (PMID 12411423)
- Dopamine inhibits the reaction [SLC22A3 protein results in increased uptake of the compound] (PMID 9830022)
- Guanidine inhibits the reaction [SLC22A3 protein results in increased uptake of the compound] (PMID 9830022)
- Histamine inhibits the reaction [SLC22A3 protein results in increased uptake of the compound] (PMID 12411423)
- Methamphetamine inhibits the reaction [SLC22A3 protein results in increased uptake of the compound] (PMID 9830022)
- Papaverine inhibits the reaction [SLC22A3 protein results in increased uptake of the compound] (PMID 12411423)
- Phentolamine inhibits the reaction [SLC22A3 protein results in increased uptake of the compound] (PMID 12411423)
- pseudoisocyanine inhibits the reaction [SLC22A3 protein results in increased transport of the compound] (PMID 16928864)
- Serotonin inhibits the reaction [SLC22A3 protein results in increased uptake of the compound] (PMID 9830022)
- SLC22A3 protein results in increased transport of the compound (PMID 16928864, 22543277)
- SLC22A3 protein results in increased uptake of the compound (PMID 12411423, 9830022)
- Tetraethylammonium inhibits the reaction [SLC22A3 protein results in increased uptake of the compound] (PMID 9830022)
- thioperamide inhibits the reaction [SLC22A3 protein results in increased uptake of the compound] (PMID 12411423)
- trimazosin inhibits the reaction [SLC22A3 protein results in increased uptake of the compound] (PMID 12411423)
- the compound inhibits the reaction [SLC22A5 protein results in increased uptake of Carnitine] (PMID 12644265)
- the compound inhibits the reaction [SLC22A5 protein results in increased uptake of Tetraethylammonium] (PMID 12644265)
- SLC22A8 protein results in increased uptake of the compound (PMID 12675912)
- SLC29A4 protein affects the uptake of the compound (PMID 21538354)
- SLC47A1 protein results in increased transport of the compound (PMID 22543277)
- 4-methylaminorex inhibits the reaction [SLC6A2 protein results in increased uptake of the compound] (PMID 24841869)
- Aminorex inhibits the reaction [SLC6A2 protein results in increased uptake of the compound] (PMID 24841869)
- Dextroamphetamine inhibits the reaction [SLC6A2 protein results in increased uptake of the compound] (PMID 24841869)
- para-methyl-4-methylaminorex inhibits the reaction [SLC6A2 protein results in increased uptake of the compound] (PMID 24841869)
- SLC6A2 protein results in increased uptake of the compound (PMID 24841869)
- 4-methylaminorex inhibits the reaction [SLC6A3 protein results in increased uptake of the compound] (PMID 24841869)
- Aminorex inhibits the reaction [SLC6A3 protein results in increased uptake of the compound] (PMID 24841869)
- Dextroamphetamine inhibits the reaction [SLC6A3 protein results in increased uptake of the compound] (PMID 24841869)
- para-methyl-4-methylaminorex inhibits the reaction [SLC6A3 protein results in increased uptake of the compound] (PMID 24841869)
- SLC6A3 protein results in increased susceptibility to the compound (PMID 10881039)
- SLC6A3 protein results in increased uptake of the compound (PMID 24841869)
- ferrostatin-1 inhibits the reaction [the compound results in decreased expression of SLC7A11 protein] (PMID 33737050)
- pifithrin inhibits the reaction [the compound results in decreased expression of SLC7A11 protein] (PMID 33737050)
- the compound promotes the reaction [SNCA protein binds to SNCA protein] (PMID 19287320)
- Rifampin inhibits the reaction [the compound results in increased expression of SNCA protein modified form] (PMID 17280646)
- [the compound co-treated with epigallocatechin gallate] results in increased expression of SOD1 mRNA (PMID 22742579)
- Clozapine inhibits the reaction [the compound results in increased expression of SOD1 mRNA] (PMID 12752374)
- Copper Sulfate inhibits the reaction [the compound results in decreased activity of SOD1 protein] (PMID 28442376)
- Olanzapine inhibits the reaction [the compound results in increased expression of SOD1 mRNA] (PMID 12752374)
- Quetiapine Fumarate inhibits the reaction [the compound results in increased expression of SOD1 mRNA] (PMID 12752374)
- Risperidone inhibits the reaction [the compound results in increased expression of SOD1 mRNA] (PMID 12752374)
- SP1 protein affects the reaction [the compound results in increased expression of TIGAR protein] (PMID 33359019)
- Imatinib Mesylate inhibits the reaction [the compound results in increased expression of SQSTM1 protein] (PMID 30165626)
- Sirolimus inhibits the reaction [the compound results in increased expression of STAT3 protein] (PMID 26648565)
- [GW 1929 co-treated with Mercaptopurine] inhibits the reaction [the compound results in decreased expression of TH protein] (PMID 27435855)
- GW 1929 inhibits the reaction [the compound results in decreased expression of TH protein] (PMID 27435855)
- Mercaptopurine inhibits the reaction [the compound results in decreased expression of TH protein] (PMID 27435855)
- oridonin inhibits the reaction [the compound results in decreased expression of TH mRNA] (PMID 31430510)
- sesamin inhibits the reaction [the compound results in decreased expression of TH protein] (PMID 19794909)
- 5-hydroxydecanoic acid inhibits the reaction [Diazoxide inhibits the reaction [the compound results in increased secretion of TNF protein]] (PMID 18700057)
- 5-hydroxydecanoic acid inhibits the reaction [N-(1-methylethyl)-1,1,2-trimethylpropylamine inhibits the reaction [the compound results in increased secretion of TNF protein]] (PMID 18700057)
- Diazoxide inhibits the reaction [the compound results in increased secretion of TNF protein] (PMID 18700057)
- N-(1-methylethyl)-1,1,2-trimethylpropylamine inhibits the reaction [the compound results in increased secretion of TNF protein] (PMID 18700057)
- oridonin inhibits the reaction [the compound results in increased expression of TNF protein] (PMID 31430510)
- ferrostatin-1 inhibits the reaction [the compound results in increased expression of TP53 protein] (PMID 33737050)
- pifithrin inhibits the reaction [the compound results in increased expression of TP53 protein] (PMID 33737050)
- TXN protein affects the reaction [the compound results in increased expression of TRAF2 protein] (PMID 24140863)
- TXN protein results in decreased susceptibility to the compound (PMID 24140863)
- the compound results in decreased expression of and results in increased oxidation of TXN1 protein (PMID 20600802)
- 2-(4-morpholinyl)-8-phenyl-4H-1-benzopyran-4-one inhibits the reaction [Nicotine inhibits the reaction [the compound results in decreased expression of TXN1 protein]] (PMID 28082123)
- methyllycaconitine inhibits the reaction [Nicotine inhibits the reaction [the compound results in decreased expression of TXN1 protein]] (PMID 28082123)
- Nicotine inhibits the reaction [the compound results in decreased expression of TXN1 protein] (PMID 28082123)
- the compound results in decreased expression of and results in increased oxidation of TXN2 protein (PMID 20600802)

Effects on cell and tissue processes:
- the compound results in increased apoptotic DNA fragmentation, in PC12 Cells (PMID 16310184, 19135049)
- Amitriptyline inhibits the reaction [the compound results in increased apoptotic DNA fragmentation], in PC12 Cells (PMID 19135049)
- Fluoxetine promotes the reaction [the compound results in increased apoptotic DNA fragmentation], in PC12 Cells (PMID 19135049)
- Glyburide inhibits the reaction [the compound results in increased apoptotic DNA fragmentation], in PC12 Cells (PMID 16310184)
- Tranylcypromine inhibits the reaction [the compound results in increased apoptotic DNA fragmentation], in PC12 Cells (PMID 19135049)
- the compound results in increased apoptotic process, in PC12 Cells (PMID 16310184, 17280646, 23062100)
- the compound results in increased apoptotic process, in Cerebellum, Neurons (PMID 23062100)
- the compound results in increased apoptotic process, in Dopaminergic Neurons, Cell Line, Tumor (PMID 18538940)
- the compound results in increased apoptotic process, in Corpus Striatum (PMID 33127410)
- the compound results in increased apoptotic process, in Mesencephalon (PMID 33127410)

Compound: 1-Methyl-4-phenylpyridinium (MeSH D015655)
